Reaction: dTDP-4-dehydro-beta-L-rhamnose [side 1] = dTDP-4-dehydro-beta-L-rhamnose [side 2]
Mass and charge balanced. Transport between compartments.
Compounds:
- dTDP-4-dehydro-beta-L-rhamnose (MNXM1104310; chebi:62830), C16H22N2O15P2, charge -2, SMILES CC1=CN([C@H]2C[C@H](O)[C@@H](COP(=O)([O-])OP(=O)([O-])O[C@H]3O[C@@H](C)C(=O)[C@@H](O)[C@H]3O)O2)C(=O)NC1=O

The same reaction in each source database:
- ModelSEED: dTDP-4-oxo-L-rhamnose [outside] = dTDP-4-oxo-L-rhamnose [inside]
- ModelSEED: dTDP-4-oxo-L-rhamnose [inside] = dTDP-4-oxo-L-rhamnose [outside]

Names: TRANS-RXNBWI-115630.ce.maizeexp.DTDP-DEOH-DEOXY-MANNOSE_DTDP-DEOH-DEOXY-MANNOSE; TR_met798_c_m; TRANS-RXNBWI-115630.cg.maizeexp.DTDP-DEOH-DEOXY-MANNOSE_DTDP-DEOH-DEOXY-MANNOSE

Source identifiers: ModelSEED rxn29901, ModelSEED rxn32353, ModelSEED rxn38773
MetaNetX MNXR179082
